Organism: Thermotoga maritima (strain ATCC 43589 / DSM 3109 / JCM 10099 / NBRC 100826 / MSB8)

Sub-pathway: (R)-pantoate from 3-methyl-2-oxobutanoate
Step 1 of 2: 3-methyl-2-oxobutanoate hydroxymethyltransferase, gene panB (TM_1728), UniProt Q9X251, EC 2.1.2.11
  (6R)-5,10-methylene-5,6,7,8-tetrahydrofolate + 3-methyl-2-oxobutanoate + H2O = 2-dehydropantoate + (6S)-5,6,7,8-tetrahydrofolate [RHEA:11824]
  Cofactors: Mg(2+)
  Location: Cytoplasm
  Evidence for the pathway: by sequence model

Sub-pathway: beta-alanine from L-aspartate
Step 1 of 1: Aspartate 1-decarboxylase, gene panD (TM_0939), UniProt Q9X037, EC 4.1.1.11
  L-aspartate + H(+) = beta-alanine + CO2 [RHEA:19497]
  Cofactors: pyruvate
  Location: Cytoplasm
  Function: Catalyzes the pyruvoyl-dependent decarboxylation of aspartate to produce beta-alanine.
  Evidence for the pathway: by sequence model

Sub-pathway: (R)-pantothenate from (R)-pantoate and beta-alanine
Step 1 of 1: Pantothenate synthetase, gene panC (TM_1077), UniProt Q9X0G6, EC 6.3.2.1
  (R)-pantoate + beta-alanine + ATP = (R)-pantothenate + AMP + diphosphate + H(+) [RHEA:10912]
  Location: Cytoplasm
  Function: Catalyzes the condensation of pantoate with beta-alanine in an ATP-dependent reaction via a pantoyl-adenylate intermediate.
  Evidence for the pathway: by sequence model

Pathway: (R)-pantothenate biosynthesis (cofactor biosynthesis) in Thermotoga maritima (strain ATCC 43589 / DSM 3109 / JCM 10099 / NBRC 100826 / MSB8).
